Salb-GEM: Alanine, aspartate and glutamate metabolism
Organism: Streptomyces albus J1074
3 reactions and 3 genes.
The model file names no subsystems; reactions are grouped by the subsystem or pathway that their identifiers have in BiGG, VMH, KEGG or MetaCyc, so a group may be only a fragment of its pathway.

1. L-asparagine amidohydrolase, EC 3.5.1.1, 3.5.1.38, 3.5.5.4
   L-Asparagine + H2O <=> L-Aspartate + Ammonium  (cytoplasm)
   Genes: XNR_0904
   Note: Additional reactions based on new genes from KEGG

2. L-aspartate 4-carboxy-lyase (L-alanine-forming), EC 4.1.1.12
   L-Aspartate <=> L-Alanine + CO2  (cytoplasm)
   Genes: XNR_4167
   Note: Additional reactions based on new genes from KEGG

3. L-Alanine:glyoxylate aminotransferase, EC 2.6.1.44
   L-Alanine + Glyoxylate <=> Glycine + Pyruvate  (cytoplasm)
   Genes: XNR_4963
   Note: Additional reactions based on new genes from KEGG